BioModels MODEL1201070001: Gall1999_CalciumBursting_BetaCellModel_B

Publication: PMID 10388739

This a model from the article:
Effect of Na/Ca exchange on plateau fraction and [Ca]i in models for bursting in pancreatic beta-cells.
Gall D, Susa I. Biophys J. 1999 Jul;77(1):45-53. 10388739 ,
Abstract:
In the presence of an insulinotropic glucose concentration, beta-cells, in intact pancreatic islets, exhibit periodic bursting electrical activity consisting of an alternation of active and silent phases. The fraction of time spent in the active phase over a period is called the plateau fraction and is correlated with the rate of insulin release. However, the mechanisms that regulate the plateau fraction remain unclear. In this paper we investigate the possible role of the plasma membrane Na+/Ca2+ exchange of the beta-cell in controlling the plateau fraction. We have extended different single-cell models to incorporate this Ca2+-activated electrogenic Ca2+ transporter. We find that the Na+/Ca2+ exchange can provide a physiological mechanism to increase the plateau fraction as the glucose concentration is raised. In addition, we show theoretically that the Na+/Ca2+ exchanger is a key regulator of the cytoplasmic calcium concentration in clusters of heterogeneous cells with gap-junctional electrical coupling.
This model was taken from the CellML repository and automatically converted to SBML.
The original model was: Gall and Susa(1999)_Model B
The original CellML model was created by:
Catherine Lloyd
The University of Auckland
The Bioengineering Institute


Rules and equations
- d(V_membrane)/dt = (-(i_K + i_Ca + i_slow + i_Na_Ca)) / Cm
- d(n)/dt = lamda * (n_infinity - n) / tau_n
- d(s)/dt = (S_V_R_s - s) / tau_s
- d(Ca_i)/dt = f * ((-alpha) * (i_Ca - 2 * i_Na_Ca) - k_Ca * Ca_i) + k_rel * (Ca_ret - Ca_i) - k_pump * Ca_i
- d(Ca_ret)/dt = (-k_rel) * (Ca_ret - Ca_i) + k_pump * Ca_i
- i_K = g_K * n * (V_membrane - V_K)
- n_infinity = 1 / (1 + exp((V_n - V_rapidly_activating_K_current_n_gate) / S_n))
- i_Ca = g_Ca * m_infinity * (V_membrane - V_Ca)
- m_infinity = 1 / (1 + exp((V_m - V_calcium_current_m_gate) / S_m))
- i_slow = g_s * s * (V_membrane - V_K)
- S_V_R_s = s_infinity + R_s
- s_infinity = 1 / (1 + exp((V_s - V_slow_K_current_s_gate) / S_s))
- i_Na_Ca = g_Na_Ca * Ca_i^nH / (K_1_2^nH + Ca_i^nH) * (V_membrane - V_Na_Ca)
- V_Na_Ca = RT_F * 3 * ln(Na_o / Na_i - ln(Ca_o / Ca_i))

Parameters
time_environment (time); V_membrane (V) = -76; Cm = 5310; V_K = -75; g_K = 2700; n = 0.1; lamda = 1; tau_n = 20; V_n = -16; S_n = 5.6; V_rapidly_activating_K_current_n_gate (V); time_rapidly_activating_K_current_n_gate (time)
V_Ca = 25; g_Ca = 1000; V_m = -20; S_m = 12; V_calcium_current_m_gate (V); time_calcium_current_m_gate (time); g_s = 200; s = 0.1; tau_s = 12000; V_s = -52; S_s = 10; R_s = 0.58
V_slow_K_current_s_gate (V); time_slow_K_current_s_gate (time); g_Na_Ca = 350; K_1_2 = 1.5; RT_F = 26.54; nH = 5; Ca_i = 0.52; Ca_o = 2600; Na_i = 10; Na_o = 140; Ca_ret = 0.7; f = 0.02
k_Ca = 0.64; k_rel = 0.0006; k_pump = 0.2; alpha = 6e-05